Organism: Meyerozyma guilliermondii (strain ATCC 6260 / CBS 566 / DSM 6381 / JCM 1539 / NBRC 10279 / NRRL Y-324) (Yeast) (Candida guilliermondii)

Member: NADH-cytochrome b5 reductase 1, gene CBR1, UniProt A5DQ25, EC 1.6.2.2
  2 Fe(III)-[cytochrome b5] + NADH = 2 Fe(II)-[cytochrome b5] + NAD(+) + H(+) [RHEA:46680]
  2 Fe(3+)-[Dph3] + NADH => 2 Fe(2+)-[Dph3] + NAD(+) + H(+) [RHEA:71231]
  Cofactors: FAD
  Location: Mitochondrion outer membrane; Single-pass membrane protein
  Function: NADH-dependent reductase for DPH3 and cytochrome b5. Required for the first step of diphthamide biosynthesis, a post-translational modification of histidine which occurs in elongation factor 2. DPH1 and DPH2 transfer a 3-amino-3-carboxypropyl (ACP) group from S-adenosyl-L-methionine (SAM) to a histidine residue, the reaction is assisted by a reduction system comprising DPH3 and a NADH-dependent reductase, predominantly CBR1. By reducing DPH3, also involved in the formation of the tRNA wobble base modification mcm5s 2U (5-methoxycarbonylmethyl-2-thiouridine), mediated by the elongator complex. The cytochrome b5/NADH cytochrome b5 reductase electron transfer system supports the catalytic activity of several sterol biosynthetic enzymes.
  Evidence for the pathway: by similarity

Pathway: peptidyl-diphthamide biosynthesis (protein modification) in Meyerozyma guilliermondii (strain ATCC 6260 / CBS 566 / DSM 6381 / JCM 1539 / NBRC 10279 / NRRL Y-324) (Yeast) (Candida guilliermondii).
